# 2,3-dihydroxyphenylpropionate/2,3-dihydroxicinnamic acid 1,2-dioxygenase (mhpB, b0348, UniProt P0ABR9)

Organism: Escherichia coli K-12 MG1655
EC: 1.13.11.16
General function: Involved in iron ion binding
Specific function: Catalyzes the non-heme iron(II)-dependent oxidative cleavage of 2,3-dihydroxyphenylpropionic acid and 2,3- dihydroxicinnamic acid into 2-hydroxy-6-ketononadienedioate and 2- hydroxy-6-ketononatrienedioate, respectively

## Pathways
Microbial metabolism in diverse environments (ec01120); Phenylalanine metabolism (ec00360)

## Reactions
2-Hydroxy-3-(4-hydroxyphenyl)propenoic acid + Oxygen => Hydrogen ion + 2-Hydroxy-6-ketononatrienedioate
3-(2,3-Dihydroxyphenyl)propionic acid + Oxygen => (2E,4Z)-2-hydroxy-6-oxonona-2,4-diene-1,9-dioate + Hydrogen ion

## Metabolites
2-Hydroxy-3-(4-hydroxyphenyl)propenoic acid; 2-Hydroxy-6-ketononadienedicarboxylate; 2-Hydroxy-6-ketononatrienedioate; 3-(2,3-Dihydroxyphenyl)propanoate; 3-(2,3-Dihydroxyphenyl)propionic acid; Hydrogen ion; Oxygen; Trans-2,3-Dihydroxycinnamate

## Gene Ontology
Function: binding; catalytic activity; cation binding; ferrous iron binding; ion binding; iron ion binding; metal ion binding; oxidoreductase activity; transition metal ion binding
Process: cellular aromatic compound metabolic process; cellular metabolic process; metabolic process

## References
PMID 9278503, PMID 8399388, PMID 9098055, PMID 16738553, PMID 15491145, PMID 8752345